Organism: Mus musculus

Receptors in cell-cell communication lists:
1. Sema6d (Semaphorin-6D): listed by Baccin 2020, OmniPath ligrecextra; most lists have ligand and receptor the other way round; membrane ligand; curators' verdict: irrelevant

Ligand: Kdr
Protein name: Vascular endothelial growth factor receptor 2